Regulated entity: Angiotensin-1
Type: protein
Organism: Homo sapiens
Identifier: P01019-PRO_0000032457
Protein name: Angiotensinogen

Curated causal relations that act on it:
- ACE2 (Angiotensin-converting enzyme 2) up-regulates the activity of Angiotensin-1 by cleavage at His42 (RVYIHPFhLVIHNES), Pro40 (GDRVYIHpFHLVIHN).
  Evidence (PMID 11815627; in vitro): The ACE2 hydrolytic activity is dependent on the C terminus sequence of the substrate, which is evident from the data with the angiotensin peptides. After 2 h, ACE2 hydrolyzes Ang I partially and Ang II completely, although there is no hydrolysis of angiotensin 1–9, angiotensin 1–7, and angiotensin 1–5, which possess the same N terminus.
- REN (Renin) up-regulates the quantity of Angiotensin-1 by cleavage.
  Evidence (PMID 32201502; Homo sapiens): Renin is an aspartic protease that enzymatically cleaves its substrate angiotensinogen, which is produced by the liver, to form an inactive peptide: angiotensin (Ang)I or Ang (1–10).